N-Formyl-L-glutamate
KEGG compound C01045

Properties
  Formula: C6H9NO5
  Exact mass: 175.0481
  Mol weight: 175.14

Reactions
  N-Formyl-L-glutamate + H2O <=> Formate + L-Glutamate (R00525, EC 3.5.1.68)
  N-Formimino-L-glutamate + H2O <=> N-Formyl-L-glutamate + Ammonia (R02286, EC 3.5.3.13)
  Folinic acid + L-Glutamate <=> Tetrahydrofolate + N-Formyl-L-glutamate (R03189, EC 2.1.2.5)

Pathways
  Histidine metabolism (map00340)
  Metabolic pathways (map01100)

Modules
  Histidine degradation, histidine => N-formiminoglutamate => glutamate (M00045)

Cross-references
  PubChem: 4287
  ChEBI: 48309
  J-GLOBAL: J195.329J
